Class: enzyme

Members:
endoplasmic reticulum to nucleus signaling 1: ERN1 (endoplasmic reticulum to nucleus signaling 1)
endoplasmic reticulum to nucleus signaling 2: ERN2 (endoplasmic reticulum to nucleus signaling 2)

Target family: IRE family